MNXR103617: RE2130

Reaction: formaldehyde + dopamine = norsalsolinol + H2O
Mass and charge balanced.
Compounds:
- formaldehyde (MNXM1364673; chebi:16842), CH2O, charge 0, SMILES [H]C([H])=O
- dopamine (MNXM205; chebi:59905), C8H12NO2, charge 1, SMILES [NH3+]CCC1=CC=C(O)C(O)=C1
- norsalsolinol (MNXM64956; chebi:194093), C9H12NO2, charge 1, SMILES OC1=CC2=C(C=C1O)C[NH2+]CC2
- H2O (WATER; mnx:WATER), H2O, charge 0, SMILES [H]O[H]

The same reaction in each source database:
- BiGG RE2130C (RE2130): H2O H2O + 6,7-dihydroxy-1,2,3,4-tetrahydroisoquinoline = Formaldehyde + Dopamine
- Rhea 74859: dopamine + formaldehyde = norsalsolinol + H2O
- VMH RE2130C: Dopamine + formaldehyde => Water + 6,7-dihydroxy-1,2,3,4-tetrahydroisoquinoline
